# Substantia nigra neurons from Parkinson disease patients
Organism: Homo sapiens
Source: UniProt tissue, tissue

Members (2):
1. DDIT4, LINGO1